One subsystem of Curated model of A. baumannii AYE (BioModels MODEL2406250007), a genome-scale metabolic model of Acinetobacter baumannii AYE: 16 reactions and 8 genes.

- Chorismate ⇌ Isochorismate in the cytosol. Isochorismate synthase (EC 5.4.4.2), encoded by ABAYE_RS05960.
- 2-Oxoglutarate + H+ + Isochorismate → 2-Succinyl-6-hydroxy-2,4-cyclohexadiene-1-carboxylate + CO2 + Pyruvate in the cytosol. 2 succinyl 6 hydroxy 2 4 cyclohexadiene 1 carboxylate synthase (EC 4.1.1.71, 4.2.99.20, 2.5.1.64, 2.2.1.9, 4.1.3.-), no gene assigned.
- 2-Succinyl-6-hydroxy-2,4-cyclohexadiene-1-carboxylate → H2O + O-Succinylbenzoate in the cytosol. O-succinylbenzoate-CoA synthase (EC 4.2.1.113), no gene assigned.
- ATP + CoA + O-Succinylbenzoate → AMP + Diphosphate + O-Succinylbenzoyl-CoA in the cytosol. O-succinylbenzoate-CoA ligase (EC 6.2.1.26), no gene assigned.
- O-Succinylbenzoyl-CoA → CoA + 1,4-Dihydroxy-2-naphthoate in the cytosol. Naphthoate synthase (EC 4.1.3.36), no gene assigned.
- 1,4-Dihydroxy-2-naphthoate + All-trans-Octaprenyl diphosphate → 2-Demethylmenaquinone 8 + CO2 + H+ + Diphosphate in the cytosol. 1,4-dihydroxy-2-naphthoate octaprenyltransferase, encoded by ABAYE_RS06075.
- 2-Demethylmenaquinone 8 + S-Adenosyl-L-methionine + H+ → S-Adenosyl-L-homocysteine + Menaquinol 8 in the cytosol. S-adenosylmethione:2-demthylmenaquinone methyltransferase (menaquinone 8), encoded by ABAYE_RS17020.
- 2-Octaprenyl-6-hydroxyphenol + S-Adenosyl-L-methionine ⇌ 2-Octaprenyl-6-methoxyphenol + S-Adenosyl-L-homocysteine + H+ in the cytosol. 2-octaprenyl-6-hydroxyphenol methylase (EC 2.1.1.222), encoded by ABAYE_RS19010.
- 2-Octaprenyl-6-methoxyphenol + 0.5 O2 → 2-Octaprenyl-6-methoxy-1,4-benzoquinol in the cytosol. 2-octaprenyl-6-methoxyphenol hydroxylase, encoded by ABAYE_RS13405.
- 2-Octaprenyl-6-methoxy-1,4-benzoquinol + S-Adenosyl-L-methionine → 2-Octaprenyl-3-methyl-6-methoxy- 1,4-benzoquinol + S-Adenosyl-L-homocysteine + H+ in the cytosol. 2-Octaprenyl-6-methoxy-benzoquinol methylase (EC 2.1.1.201), encoded by ABAYE_RS17020.
- 2-Octaprenyl-3-methyl-6-methoxy- 1,4-benzoquinol + 2 ATP + 3 H2O + NAD+ ⇌ 2-Octaprenyl-3-methyl-5-hydroxy-6-methoxy-1,4-benzoquinol + 2 ADP + 3 H+ + NADH + 2 Phosphate in the cytosol. 2-Octaprenyl-3-methyl-6-methoxy-1,4-benzoquinol hydroxylase (anaerobic), encoded by ABAYE_RS07530.
- 2-Octaprenyl-3-methyl-5-hydroxy-6-methoxy-1,4-benzoquinol + S-Adenosyl-L-methionine → S-Adenosyl-L-homocysteine + H+ + Ubiquinol-8 in the cytosol. 3-Dimethylubiquinonol 3-methyltransferase (EC 2.1.1.64), encoded by ABAYE_RS19010.
- Chorismate ⇌ 4-Hydroxybenzoate + Pyruvate in the cytosol. Chorismate pyruvate lyase (EC 4.1.3.40), encoded by ABAYE_RS06070.
- 4-Hydroxybenzoate + All-trans-Octaprenyl diphosphate → 3-Octaprenyl-4-hydroxybenzoate + Diphosphate in the cytosol. Hydroxybenzoate octaprenyltransferase (EC 2.5.1.39), encoded by ABAYE_RS06075.
- 2-Octaprenylphenol + 0.5 O2 → 2-Octaprenyl-6-hydroxyphenol in the cytosol. 2-Octaprenylphenol hydroxylase, encoded by ABAYE_RS17030.
- 2-Octaprenyl-6-methoxy-1,4-benzoquinone + S-Adenosyl-L-methionine → 2-Octaprenyl-3-methyl-6-methoxy-1,4-benzoquinone + S-Adenosyl-L-homocysteine + H+ in the cytosol. URFGTT (EC 2.1.1.163, 2.1.1.201), encoded by ABAYE_RS17020.

Genes: ABAYE_RS05960, ABAYE_RS06070, ABAYE_RS06075, ABAYE_RS19010, ABAYE_RS13405, ABAYE_RS17020, ABAYE_RS07530, ABAYE_RS17030

Subsystem: Ubiquinone biosynthesis